Pathway figure: Proposed model of NO-dependent protein–protein interactions underlying GluA1 and GluA2 subunits’ trafficking
Paper: Modulation of AMPA Receptors by Nitric Oxide in Nerve Cells. Violetta O. Ivanova, et al. Int J Mol Sci. 2020 Feb;21(3):981. PMC7038066, F2
Text mining of the figure suggests these Homo sapiens genes: NSF, CDK5, BDNF, ARC
Text mining of the figure suggests these Mus musculus genes: Nsf, Cdk5, Bdnf, Arc

Caption: Proposed model of NO-dependent protein–protein interactions underlying GluA1 and GluA2 subunits’ trafficking. Red text and black dashed line represent cascades requiring additional proofs. (1) S-nitrosylation of N-methylmaleimide-sensitive factor (NSF) causes declustering of the protein interacting with C kinase 1) (PICK1)-GluA2 complex, which promotes incorporation in the membrane of GluA2-containing AMPA receptors [,]; (2) nitrosylation of stargazin increases its binding to GluA1 and enhances the surface expression of the subunit []; (3) NO nitrosylates the p35 protein, leading to a decrease in the activity of the cyclin-dependent kinase 5 (Cdk5) enzyme []. This process leads to an increase in the number of GluA1 subunits in the synaptic membrane [], probably through the ubiquitination of postsynaptic density protein 95 (PSD-95) protein []; (4) a potential NO-dependent cascade resulting in the GluA1 insertion. The link between NOS and the Ras-extracellular signal-regulated kinase (ERK) pathway can appear during long-term potentiation (LTP), possibly via Ca2+/calmodulin-dependent protein kinase II (CaMKII) activation [,,,]; (5) an additional prospective cAMP response element-binding protein (CREB)-mediated pathway of GluA1 incorporation. NO, through a number of possible proteins, promotes phosphorylation of CREB [,,], which, in turn, increases the GluA1 membrane expression [].
